Caption: . A metabolic map of central metabolism in M. tuberculosis showing the reactions surrounding the TCA cycle. The standard TCA cycle is shown in blue with the variant (SSA) pathway in yellow. Anaplerotic/gluconeogenic reactions are shown in turquoise with the glyoxylate shunt in red. Only enzymes mentioned in the text are indicated, including KOR (α-ketoglutarate ferredoxin oxidoreductase), KGD (α-ketoglutarate decarboxylase), GabD1/D2 (succinic semialdehyde dehydrogenase), ICL (isocitrate lyase) and MEZ (malic enzyme (malate dehydrogenase, decarboxylating)), PEPCK (phosphoenolpyruvate carboxykinase), PK (pyruvate kinase) and PYC (pyruvate carboxylase).
Paper: System-level strategies for studying the metabolism of Mycobacterium tuberculosis . Dany J. V. Beste, et al. Mol Biosyst. 2010 Dec 8;      6    (      12    ):2363-2372. PMC3172586, Fig. 2
Pathway figure: System-level strategies for studying the metabolism of Mycobacterium tuberculosis
